Pathway: biotin biosynthesis
Organism: Chlamydia pneumoniae (Chlamydophila pneumoniae)

Class: Cofactor biosynthesis

Sub-pathway: biotin from 7,8-diaminononanoate
Step 1 of 2: ATP-dependent dethiobiotin synthetase BioD, gene bioD (CPn_1042), UniProt Q9Z6L7, EC 6.3.3.3
  (7R,8S)-7,8-diammoniononanoate + CO2 + ATP = (4R,5S)-dethiobiotin + ADP + phosphate + 3 H(+) [RHEA:15805]
  Cofactors: Mg(2+)
  Location: Cytoplasm
  Evidence for the pathway: by sequence model
Step 2 of 2: Biotin synthase, gene bioB (CPn_1044), UniProt Q9Z6L5, EC 2.8.1.6
  (4R,5S)-dethiobiotin + (sulfur carrier)-SH + 2 reduced [2Fe-2S]-[ferredoxin] + 2 S-adenosyl-L-methionine = (sulfur carrier)-H + biotin + 2 5'-deoxyadenosine + 2 L-methionine + 2 oxidized [2Fe-2S]-[ferredoxin] [RHEA:22060]
  Cofactors: [4Fe-4S] cluster, [2Fe-2S] cluster
  Evidence for the pathway: by sequence model
